Project design and analysis workflow for integrative analysis combining germline with somatic mutation information on indolent and aggressive cancers using gene expression data as the intermediate phenotype
Mapping the Germline and Somatic Mutation Interaction Landscape in Indolent and Aggressive Prostate Cancers. Tarun Karthik Kumar Mamidi, et al. J Oncol. 2019;2019:4168784. PMC6878815, F1

Project design and analysis workflow for integrative analysis combining germline with somatic mutation information on indolent and aggressive cancers using gene expression data as the intermediate phenotype. RNA-seq read count data and somatic information were downloaded from The Cancer Genome Atlas (TCGA). Germline mutation information was manually curated from GWAS and supplemented with information from the GWAS catalogue. The LIMMA (R) package was used for the discovery of differentially expressed (DE) mutated and nonmutated genes. Ingenuity Pathway Analysis (IPA) was used for the discovery of molecular networks and signaling pathways enriched with germline and somatic mutations.
